Haloacetate
KEGG compound C01812

## Properties
- Formula: C2H3O2X
- Exact mass: 59.0133
- Mol weight: 59.04

## Reactions
- Haloacetate + H2O <=> Glycolate + Halide (R02336, EC 3.8.1.3)

## Comment
- Generic compound in reaction hierarchy
- X = F
- X = Cl

## Cross-references
- PubChem: 4936
- ChEBI: 16277
